SR (Ser–Arg) proteins

Organism: Plasmodium falciparum 3D7
Source: Malaria Parasite Metabolic Pathways (MPMP)

Category: Genetic Information Processing > Transcription- Biogenesis of RNA

Roles in the map and the genes that fill them:
- PF3D7_0517300: serine/arginine-rich splicing factor 1
- PF3D7_1126800: alternative splicing factor sr-mg, putative
- PF3D7_1022400: serine/arginine-rich splicing factor 4
- PF3D7_0503300: serine/arginine-rich splicing factor 12
- PF3D7_1448500: conserved Plasmodium protein, unknown function
- PF3D7_1228800: WD repeat-containing protein, putative
- PF3D7_1002400: transformer-2 protein homolog beta, putative
- PF3D7_0615900
- PF3D7_1321700: splicing factor 1
